Organism: Homo sapiens

Receptors in cell-cell communication lists:
- TRAF2 (TNF receptor-associated factor 2): listed by CellTalkDB, LIANA consensus, LRdb, NicheNet v1, NicheNet v2, OmniPath ligrecextra, Ramilowski 2015, iTALK; literature supported; stimulation; PMID 16636664, 25241761, 24457959, 17145710
- EGFR (Epidermal growth factor receptor): listed by CellTalkDB, LIANA consensus, NicheNet v1; predicted; PMID 26429914
- ATRN (Attractin): listed by NicheNet v1; predicted
- CD44 (CD44 antigen): listed by NicheNet v1; predicted
- FAS (Tumor necrosis factor receptor superfamily member 6): listed by NicheNet v1; predicted
- HMMR (Hyaluronan mediated motility receptor): listed by NicheNet v1; predicted
- IL7R (Interleukin-7 receptor subunit alpha): listed by NicheNet v1; predicted
- ITGA4 (Integrin alpha-4): listed by NicheNet v1; predicted
- LRP5 (Low-density lipoprotein receptor-related protein 5): listed by NicheNet v1; predicted
- MYLK (Myosin light chain kinase, smooth muscle): listed by NicheNet v1; predicted
- NTRK1 (High affinity nerve growth factor receptor): listed by NicheNet v1; predicted
- VCAM1 (Vascular cell adhesion protein 1): listed by NicheNet v1; predicted

Ligand: GSTP1
Protein name: Glutathione S-transferase P